Nucleotides in Homo sapiens
Subsystem of Bordbar2011_HumanErythrocyte_MetabolicNetwork (BioModels MODEL1106080000), a genome-scale metabolic model of Homo sapiens. It holds 19 reactions and 64 genes.

1. adenylate kinase, EC 2.7.4.3
   AMP + ATP <-> 2 ADP  (cytoplasm)
   Genes: Ak1.1

2. adenylate cyclase, EC 4.6.1.1
   ATP -> cAMP + Diphosphate  (cytoplasm)
   Genes: Adcy6.2 or Adcy6.1 or Adcy5.1 or Adcy4.1 or Adcy7.1 or Adcy2.1 or Adcy3.1 or Adcy1.1 or Adcy8.1 or Adcy9.1

3. 3',5'-cyclic-nucleotide phosphodiesterase, EC 3.1.4.17, 3.1.4.53
   cAMP + H2O -> AMP + H+  (cytoplasm)
   Genes: Pde8a.5 or Pde8a.3 or Pde8a.2 or Pde7A.2 or Pde11A.1 or Pde8a.1 or Pde1C.1 or Pde4C.1 or Pde4B.1 or Pde2A.1 or Pde3A.1 or Pde3B.2 or Pde7A.1 or Pde8b.1 or Pde7B.1 or Pde4A.1 or Pde1A.2 or PDE10A or Pde1B.1 or Pde4D.1 or Pde1A.1 or Pde8a.4 or Pde3B.1

4. Adenosine monophosphate deaminase, EC 3.5.4.17, 3.5.4.6
   AMP + H+ + H2O -> IMP + Ammonium  (cytoplasm)
   Genes: AmpD3.1

5. IMP dehydrogenase, EC 1.1.1.205
   H2O + IMP + NAD+ -> H+ + NADH + Xanthosine 5'-phosphate  (cytoplasm)
   Genes: ImpDH1.1 or ImpDH2.1 or ImpDH1.2

6. GMP synthase, EC 6.3.5.2
   ATP + L-Glutamine + H2O + Xanthosine 5'-phosphate -> AMP + L-Glutamate + GMP + 2 H+ + Diphosphate  (cytoplasm)
   Genes: Gmps.1

7. guanylate kinase (GMP:ATP), EC 2.7.4.8
   ATP + GMP <-> ADP + GDP  (cytoplasm)
   Genes: Guk1.1

8. GMP reductase, EC 1.7.1.7
   GMP + 2 H+ + NADPH -> IMP + NADP+ + Ammonium  (cytoplasm)
   Genes: GmpR.1

9. 5'-nucleotidase (GMP), EC 3.1.3.5
   GMP + H2O -> Guanosine + Phosphate  (cytoplasm)
   Genes: Nt5C2.1

10. Ap4A hydrolase, asymmetrically, EC 3.6.1.17, 3.6.1.61
   P1,P4-Bis(5'-adenosyl) tetraphosphate + H2O -> AMP + ATP + 2 H+  (cytoplasm)
   Genes: NudT2.2 or NudT2.1 or NudT2.3

11. cytidylate kinase (CMP), EC 2.7.4.14, 2.7.4.25
   ATP + CMP <-> ADP + CDP  (cytoplasm)
   Genes: UmpK.1

12. nucleoside-diphosphate kinase (ATP:CDP), EC 2.7.4.6
   ATP + CDP <-> ADP + CTP  (cytoplasm)
   Genes: NME7 or NME7 or NME3 or NME12.2 or NME6 or NME12.1

13. guanylate cyclase, EC 4.6.1.1, 4.6.1.2
   GTP -> 3',5'-Cyclic GMP + Diphosphate  (cytoplasm)
   Genes: Gucy2D.1 or Gucy1A2B3.1 or Gucy1A2B2.1 or Gucy1A3B2.1 or Gucy2F.1 or Npr2.1 or Gucy1A3B3.1 or Gucy2C.1 or Npr2.2 or Npr1.1

14. nucleoside-diphosphate kinase (ATP:GDP), EC 2.7.4.6
   ATP + GDP <-> ADP + GTP  (cytoplasm)
   Genes: NME12.2 or NME12.1 or NME3 or NME7 or NME6 or NME7

15. nucleoside-diphosphate kinase (ATP:UDP), EC 2.7.4.6
   ATP + UDP <-> ADP + UTP  (cytoplasm)
   Genes: NME3 or NME6 or NME7 or NME7 or NME12.2 or NME12.1

16. 5'-nucleotidase (AMP), EC 3.1.3.5
   AMP + H2O -> Adenosine + Phosphate  (cytoplasm)
   Genes: Nt5C2.1

17. adenosine kinase, EC 2.7.1.20, 2.7.1.74
   Adenosine + ATP -> ADP + AMP + H+  (cytoplasm)
   Genes: Adk.2 or Adk.1

18. purine-nucleoside phosphorylase (Adenosine), EC 2.4.2.1
   Adenosine + Phosphate <-> Adenine + alpha-D-Ribose 1-phosphate  (cytoplasm)
   Genes: Np.1

19. UMP kinase, EC 2.7.4.14, 2.7.4.22, 2.7.4.4
   ATP + UMP <-> ADP + UDP  (cytoplasm)
   Genes: UmpK.1